Cadmium Chloride (part 27 of 32)
Mus musculus, Comparative Toxicogenomics Database, MeSH D019256

- [Cadmium Chloride results in increased abundance of Cadmium] which results in increased expression of UPP2 mRNA (PMID 37236586)
- [Cadmium Chloride results in increased abundance of Cadmium] which results in increased expression of UQCC1 mRNA (PMID 37236586)
- [Cadmium Chloride results in increased abundance of Cadmium] which results in increased expression of UQCC3 mRNA (PMID 37236586)
- [Cadmium Chloride results in increased abundance of Cadmium] which results in decreased expression of UQCC5 mRNA (PMID 37236586)
- [Cadmium Chloride results in increased abundance of Cadmium] which affects the expression of UQCR10 mRNA (PMID 37236586)
- [Cadmium Chloride results in increased abundance of Cadmium] which results in increased expression of UQCR10 mRNA (PMID 37236586)
- [Cadmium Chloride results in increased abundance of Cadmium] which results in decreased expression of UQCRB mRNA (PMID 37236586)
- [Cadmium Chloride results in increased abundance of Cadmium] which results in decreased expression of UQCRC1 mRNA (PMID 33038468)
- [Cadmium Chloride results in increased abundance of Cadmium] which results in decreased expression of UQCRC2 mRNA (PMID 33038468)
- [Cadmium Chloride results in increased abundance of Cadmium] which results in decreased expression of UQCRFS1 mRNA (PMID 33038468)
- [Cadmium Chloride results in increased abundance of Cadmium] which results in increased expression of UROC1 mRNA (PMID 37236586)
- [Cadmium Chloride results in increased abundance of Cadmium] which results in increased expression of UROS mRNA (PMID 37236586)
- [Cadmium Chloride results in increased abundance of Cadmium] which results in decreased expression of USB1 mRNA (PMID 37236586)
- [Cadmium Chloride results in increased abundance of Cadmium] which results in increased expression of USE1 mRNA (PMID 37236586)
- [Cadmium Chloride results in increased abundance of Cadmium] which results in decreased expression of USHBP1 mRNA (PMID 37325564)
- [Cadmium Chloride results in increased abundance of Cadmium] which affects the expression of USP1 mRNA (PMID 37236586)
- [Cadmium Chloride results in increased abundance of Cadmium] which results in decreased expression of USP1 mRNA (PMID 28111341)
- [Cadmium Chloride results in increased abundance of Cadmium] which results in increased expression of USP10 mRNA (PMID 37236586)
- [Cadmium Chloride results in increased abundance of Cadmium] which results in decreased expression of USP14 mRNA (PMID 37236586)
- [Cadmium Chloride results in increased abundance of Cadmium] which results in decreased expression of USP15 mRNA (PMID 37236586)
- [Cadmium Chloride results in increased abundance of Cadmium] which results in increased expression of USP18 mRNA (PMID 37236586)
- [Tetradecanoylphorbol Acetate co-treated with [Cadmium Chloride results in increased abundance of Cadmium]] affects the expression of USP18 mRNA (PMID 31904401)
- [Cadmium Chloride results in increased abundance of Cadmium] which results in increased expression of USP2 mRNA (PMID 37236586)
- [Cadmium Chloride results in increased abundance of Cadmium] which results in increased expression of USP21 mRNA (PMID 37236586)
- [Cadmium Chloride results in increased abundance of Cadmium] which results in decreased expression of USP29 mRNA (PMID 37325564)
- [Cadmium Chloride results in increased abundance of Cadmium] which results in increased expression of USP3 mRNA (PMID 37325564)
- [Cadmium Chloride results in increased abundance of Cadmium] which results in decreased expression of USP33 mRNA (PMID 37236586)
- [Cadmium Chloride results in increased abundance of Cadmium] which results in decreased expression of USP36 mRNA (PMID 37236586)
- [Cadmium Chloride results in increased abundance of Cadmium] which results in decreased expression of USP37 mRNA (PMID 28111341, 37236586)
- [Cadmium Chloride results in increased abundance of Cadmium] which results in increased expression of USP39 mRNA (PMID 37236586)
- [Cadmium Chloride results in increased abundance of Cadmium] which results in increased expression of USP4 mRNA (PMID 28111341)
- [Cadmium Chloride results in increased abundance of Cadmium] which results in decreased expression of USP44 mRNA (PMID 37236586)
- [Cadmium Chloride results in increased abundance of Cadmium] which results in increased expression of USP49 mRNA (PMID 37236586)
- [Cadmium Chloride results in increased abundance of Cadmium] which results in increased expression of USP5 mRNA (PMID 37236586)
- [Cadmium Chloride results in increased abundance of Cadmium] which results in increased expression of USP53 mRNA (PMID 37325564)
- [Cadmium Chloride results in increased abundance of Cadmium] which results in decreased expression of USP6NL mRNA (PMID 37236586)
- [Cadmium Chloride results in increased abundance of Cadmium] which results in increased expression of USP6NL mRNA (PMID 37325564)
- [Cadmium Chloride results in increased abundance of Cadmium] which affects the expression of USP8 mRNA (PMID 28111341)
- [Cadmium Chloride results in increased abundance of Cadmium] which results in decreased expression of UTP18 mRNA (PMID 37236586)
- [Cadmium Chloride results in increased abundance of Cadmium] which results in increased expression of UTP23 mRNA (PMID 37236586)
- [Cadmium Chloride results in increased abundance of Cadmium] which results in decreased expression of UTP4 mRNA (PMID 37236586)
- [Cadmium Chloride results in increased abundance of Cadmium] which results in decreased expression of UTY mRNA (PMID 37236586)
- [Cadmium Chloride results in increased abundance of Cadmium] which results in decreased expression of VANGL1 mRNA (PMID 37325564)
- [Cadmium Chloride results in increased abundance of Cadmium] which results in increased expression of VAPB mRNA (PMID 37236586)
- [Cadmium Chloride results in increased abundance of Cadmium] which results in increased expression of VARS2 mRNA (PMID 37236586)
- [Cadmium Chloride results in increased abundance of Cadmium] which results in increased expression of VAT1 mRNA (PMID 37236586)
- [Cadmium Chloride results in increased abundance of Cadmium] which results in increased expression of VAULTRC5 mRNA (PMID 37236586)
- [Cadmium Chloride results in increased abundance of Cadmium] which results in decreased expression of VBP1 mRNA (PMID 37236586)
- [Cadmium Chloride results in increased abundance of Cadmium] which results in decreased expression of VCAM1 mRNA (PMID 37236586)
- 1,2-bis(2-aminophenoxy)ethane N,N,N',N'-tetraacetic acid acetoxymethyl ester inhibits the reaction [Cadmium Chloride results in increased expression of VDAC1 mRNA] (PMID 36731763)
- 1,2-bis(2-aminophenoxy)ethane N,N,N',N'-tetraacetic acid acetoxymethyl ester inhibits the reaction [Cadmium Chloride results in increased expression of VDAC1 protein] (PMID 36731763)
- [Cadmium Chloride results in increased abundance of Cadmium] which results in increased expression of VDAC1 mRNA (PMID 37236586)
- [Cadmium Chloride results in increased abundance of Cadmium] which results in decreased expression of VDAC2 protein (PMID 32199951)
- [Cadmium Chloride results in increased abundance of Cadmium] which results in decreased expression of VEGFA mRNA (PMID 29373603)
- [Cadmium Chloride results in increased abundance of Cadmium] which results in increased expression of VEGFA protein (PMID 34791780)
- caffeic acid phenethyl ester inhibits the reaction [[Cadmium Chloride results in increased abundance of Cadmium] which results in increased expression of VEGFA protein] (PMID 34791780)
- [Cadmium Chloride results in increased abundance of Cadmium] which results in increased expression of VGF mRNA (PMID 37325564)
- [Cadmium Chloride results in increased abundance of Cadmium] which results in increased expression of VIM mRNA (PMID 36200916)
- [Cadmium Chloride results in increased abundance of Cadmium] which results in increased expression of VKORC1 mRNA (PMID 37236586)
- [Cadmium Chloride results in increased abundance of Cadmium] which affects the expression of VMA21 mRNA (PMID 37236586)
- [Cadmium Chloride results in increased abundance of Cadmium] which results in increased expression of VMA21 mRNA (PMID 37236586)
- [Cadmium Chloride results in increased abundance of Cadmium] which results in increased expression of VMAC mRNA (PMID 37236586)
- [Cadmium Chloride results in increased abundance of Cadmium] which results in increased expression of VMN1R51 mRNA (PMID 37236586)
- [Cadmium Chloride results in increased abundance of Cadmium] which results in decreased expression of VMP1 mRNA (PMID 37236586)
- [Cadmium Chloride results in increased abundance of Cadmium] which results in increased expression of VMP1 mRNA (PMID 37325564)
- [Cadmium Chloride results in increased abundance of Cadmium] which results in increased expression of VPS11 mRNA (PMID 37325564)
- [Cadmium Chloride results in increased abundance of Cadmium] which results in increased expression of VPS18 mRNA (PMID 37236586)
- [Cadmium Chloride results in increased abundance of Cadmium] which affects the expression of VPS26A mRNA (PMID 28111341)
- [Cadmium Chloride results in increased abundance of Cadmium] which results in increased expression of VPS4B mRNA (PMID 37325564)
- [Cadmium Chloride results in increased abundance of Cadmium] which results in increased expression of VPS50 mRNA (PMID 37236586)
- [Cadmium Chloride results in increased abundance of Cadmium] which results in decreased expression of VPS52 mRNA (PMID 37236586)
- [Cadmium Chloride results in increased abundance of Cadmium] which results in increased expression of VPS8 mRNA (PMID 37236586)
- [Cadmium Chloride results in increased abundance of Cadmium] which results in decreased expression of VPS9D1 mRNA (PMID 28111341)
- [Cadmium Chloride results in increased abundance of Cadmium] which results in increased expression of VSIG10L mRNA (PMID 28111341)
- [Cadmium Chloride results in increased abundance of Cadmium] which results in increased expression of VTI1B mRNA (PMID 28111341)
- [Cadmium Chloride results in increased abundance of Cadmium] which results in decreased expression of VWA3A mRNA (PMID 37236586)
- [Cadmium Chloride results in increased abundance of Cadmium] which results in increased expression of VWCE mRNA (PMID 37236586)
- [Cadmium Chloride results in increased abundance of Cadmium] which results in decreased expression of WAC mRNA (PMID 37236586)
- [Cadmium Chloride results in increased abundance of Cadmium] which results in increased expression of WAPL mRNA (PMID 28111341)
- [Cadmium Chloride results in increased abundance of Cadmium] which results in decreased expression of WASHC5 mRNA (PMID 37236586)
- [Cadmium Chloride results in increased abundance of Cadmium] which results in decreased expression of WBP1L mRNA (PMID 37236586)
- [Cadmium Chloride results in increased abundance of Cadmium] which results in increased expression of WDFY2 mRNA (PMID 37236586)
- [Cadmium Chloride results in increased abundance of Cadmium] which results in increased expression of WDFY4 mRNA (PMID 37236586)
- [Cadmium Chloride results in increased abundance of Cadmium] which affects the expression of WDR20 mRNA (PMID 37236586)
- [Cadmium Chloride results in increased abundance of Cadmium] which results in decreased expression of WDR26 mRNA (PMID 37236586)
- [Cadmium Chloride results in increased abundance of Cadmium] which results in increased expression of WDR33 mRNA (PMID 28111341)
- [Cadmium Chloride results in increased abundance of Cadmium] which results in decreased expression of WDR36 mRNA (PMID 37236586)
- [Cadmium Chloride results in increased abundance of Cadmium] which results in decreased expression of WDR43 mRNA (PMID 37236586)
- [Cadmium Chloride results in increased abundance of Cadmium] which results in increased expression of WDR48 mRNA (PMID 37236586)
- [Cadmium Chloride results in increased abundance of Cadmium] which results in increased expression of WDR59 mRNA (PMID 37236586)
- [Cadmium Chloride results in increased abundance of Cadmium] which results in decreased expression of WDR6 mRNA (PMID 37236586)
- [Cadmium Chloride results in increased abundance of Cadmium] which results in decreased expression of WDR75 mRNA (PMID 37236586)
- [Cadmium Chloride results in increased abundance of Cadmium] which results in increased expression of WDR75 mRNA (PMID 37325564)
- [Cadmium Chloride results in increased abundance of Cadmium] which results in increased expression of WDR76 mRNA (PMID 37236586)
- [Cadmium Chloride results in increased abundance of Cadmium] which results in decreased expression of WDR82 mRNA (PMID 37236586)
- [Cadmium Chloride results in increased abundance of Cadmium] which results in decreased expression of WDR83OS mRNA (PMID 37236586)
- [Cadmium Chloride results in increased abundance of Cadmium] which results in decreased expression of WDR91 mRNA (PMID 37236586, 37325564)
- [Cadmium Chloride results in increased abundance of Cadmium] which results in increased expression of WEE1 mRNA (PMID 37236586)
- [Cadmium Chloride results in increased abundance of Cadmium] which results in increased expression of WFDC17 mRNA (PMID 37236586)
- [Cadmium Chloride results in increased abundance of Cadmium] which results in decreased expression of WFDC21 mRNA (PMID 37236586)
- [Cadmium Chloride results in increased abundance of Cadmium] which results in increased expression of WFS1 mRNA (PMID 37236586)
- [Cadmium Chloride results in increased abundance of Cadmium] which results in decreased expression of WHAMM mRNA (PMID 37325564)
- [Cadmium Chloride results in increased abundance of Cadmium] which results in increased expression of WIPF3 mRNA (PMID 37236586)
- [Cadmium Chloride results in increased abundance of Cadmium] which results in increased expression of WNK1 mRNA (PMID 28111341)
- [Cadmium Chloride results in increased abundance of Cadmium] which results in decreased expression of WNK2 mRNA (PMID 37325564)
- [Cadmium Chloride results in increased abundance of Cadmium] which results in decreased expression of WNK4 mRNA (PMID 28111341)
- [Cadmium Chloride results in increased abundance of Cadmium] which results in increased expression of WNT2 mRNA (PMID 37236586)
- [Cadmium Chloride results in increased abundance of Cadmium] which results in decreased expression of WNT5A mRNA (PMID 36114956)
- [Cadmium Chloride results in increased abundance of Cadmium] which results in decreased expression of WNT7A mRNA (PMID 37325564)
- [Cadmium Chloride results in increased abundance of Cadmium] which results in decreased expression of WNT9A mRNA (PMID 37325564)
- [Cadmium Chloride results in increased abundance of Cadmium] which results in increased expression of WRB mRNA (PMID 37325564)
- [Cadmium Chloride results in increased abundance of Cadmium] which results in increased expression of WSCD2 mRNA (PMID 37325564)
- [Cadmium Chloride results in increased abundance of Cadmium] which affects the expression of WTAP mRNA (PMID 37236586)
- [Cadmium Chloride results in increased abundance of Cadmium] which results in decreased expression of WTAP mRNA (PMID 37236586)
- [Cadmium Chloride results in increased abundance of Cadmium] which affects the expression of WWC1 mRNA (PMID 37236586)
- [Cadmium Chloride results in increased abundance of Cadmium] which results in decreased expression of WWC2 mRNA (PMID 37236586)
- [Cadmium Chloride results in increased abundance of Cadmium] which results in increased expression of WWOX mRNA (PMID 37236586)
- [Cadmium Chloride results in increased abundance of Cadmium] which results in decreased expression of WWTR1 mRNA (PMID 37236586)
- [Cadmium Chloride results in increased abundance of Cadmium] which affects the expression of XBP1 mRNA (PMID 37236586)
- [Cadmium Chloride results in increased abundance of Cadmium] which results in increased expression of XBP1 mRNA (PMID 37236586)
- Phenylbutyrates inhibits the reaction [Cadmium Chloride results in increased expression of XBP1 mRNA alternative form] (PMID 21908765)
- [Cadmium Chloride results in increased abundance of Cadmium] which results in decreased expression of XKR6 mRNA (PMID 37325564)
- [Cadmium Chloride results in increased abundance of Cadmium] which results in increased expression of XKR9 mRNA (PMID 37236586)
- [Cadmium Chloride results in increased abundance of Cadmium] which results in increased expression of XKRX mRNA (PMID 37236586)
- [Tetradecanoylphorbol Acetate co-treated with [Cadmium Chloride results in increased abundance of Cadmium]] affects the expression of XLR3B mRNA (PMID 31904401)
- [Cadmium Chloride results in increased abundance of Cadmium] which results in increased expression of XNDC1 mRNA (PMID 37236586)
- [Cadmium Chloride results in increased abundance of Cadmium] which results in decreased expression of XPC mRNA (PMID 37236586)
- [Cadmium Chloride results in increased abundance of Cadmium] which results in decreased expression of XPO1 mRNA (PMID 37325564)
- [Cadmium Chloride results in increased abundance of Cadmium] which results in decreased expression of XPO6 mRNA (PMID 37236586)
- [Cadmium Chloride results in increased abundance of Cadmium] which results in decreased expression of XRN2 mRNA (PMID 37236586)
- [Cadmium Chloride results in increased abundance of Cadmium] which results in increased expression of XXYLT1 mRNA (PMID 37236586)
- [Cadmium Chloride results in increased abundance of Cadmium] which results in increased expression of XYLB mRNA (PMID 37236586)
- Cadmium Chloride results in increased expression of and affects the localization of YAP1 protein (PMID 35027733)
- [Cadmium Chloride results in increased abundance of Cadmium] which results in decreased expression of YBX1 mRNA (PMID 37236586)
- [Cadmium Chloride results in increased abundance of Cadmium] which results in increased expression of YEATS2 mRNA (PMID 37236586)
- [Cadmium Chloride results in increased abundance of Cadmium] which results in increased expression of YIF1B mRNA (PMID 37236586)
- [Cadmium Chloride results in increased abundance of Cadmium] which results in increased expression of YIPF2 mRNA (PMID 28111341)
- [Cadmium Chloride results in increased abundance of Cadmium] which results in decreased expression of YPEL2 mRNA (PMID 37236586)
- [Cadmium Chloride results in increased abundance of Cadmium] which results in decreased expression of YPEL3 mRNA (PMID 37236586)
- [Cadmium Chloride results in increased abundance of Cadmium] which results in decreased expression of YTHDC1 mRNA (PMID 37236586)
- [Cadmium Chloride results in increased abundance of Cadmium] which affects the expression of YTHDC2 mRNA (PMID 37236586)
- [Cadmium Chloride results in increased abundance of Cadmium] which results in decreased expression of YTHDC2 mRNA (PMID 37236586)
- [Cadmium Chloride results in increased abundance of Cadmium] which results in decreased expression of YTHDF3 mRNA (PMID 37236586)
- [Cadmium Chloride results in increased abundance of Cadmium] which results in decreased expression of YWHAQ mRNA (PMID 37236586)
- [Cadmium Chloride results in increased abundance of Cadmium] which results in decreased expression of YWHAZ mRNA (PMID 37236586)
- [Cadmium Chloride results in increased abundance of Cadmium] which results in decreased expression of YY1 mRNA (PMID 37236586)
- [Cadmium Chloride results in increased abundance of Cadmium] which results in decreased expression of ZAN mRNA (PMID 37325564)
- [Cadmium Chloride results in increased abundance of Cadmium] which results in decreased expression of ZBTB11 mRNA (PMID 37236586)
- [Cadmium Chloride results in increased abundance of Cadmium] which results in increased expression of ZBTB12 mRNA (PMID 37236586)
- [Cadmium Chloride results in increased abundance of Cadmium] which results in decreased expression of ZBTB18 mRNA (PMID 37236586)
- [Cadmium Chloride results in increased abundance of Cadmium] which results in decreased expression of ZBTB22 mRNA (PMID 37236586)
- [Cadmium Chloride results in increased abundance of Cadmium] which results in increased expression of ZBTB3 mRNA (PMID 37236586)
- [Cadmium Chloride results in increased abundance of Cadmium] which results in increased expression of ZBTB32 mRNA (PMID 37236586)
- [Cadmium Chloride results in increased abundance of Cadmium] which results in decreased expression of ZBTB37 mRNA (PMID 37236586)
- [Cadmium Chloride results in increased abundance of Cadmium] which results in decreased expression of ZBTB39 mRNA (PMID 37236586)
- [Cadmium Chloride results in increased abundance of Cadmium] which results in decreased expression of ZBTB4 mRNA (PMID 37236586)
- [Cadmium Chloride results in increased abundance of Cadmium] which results in increased expression of ZBTB40 mRNA (PMID 37236586)
- [Cadmium Chloride results in increased abundance of Cadmium] which results in decreased expression of ZBTB44 mRNA (PMID 37236586)
- [Cadmium Chloride results in increased abundance of Cadmium] which results in increased expression of ZBTB47 mRNA (PMID 28111341)
- [Cadmium Chloride results in increased abundance of Cadmium] which results in increased expression of ZBTB8OS mRNA (PMID 37236586)
- [Cadmium Chloride results in increased abundance of Cadmium] which results in increased expression of ZC2HC1A mRNA (PMID 37236586)
- [Cadmium Chloride results in increased abundance of Cadmium] which results in increased expression of ZC2HC1C mRNA (PMID 37325564)
- [Cadmium Chloride results in increased abundance of Cadmium] which results in decreased expression of ZC3H12D mRNA (PMID 37236586)
- [Cadmium Chloride results in increased abundance of Cadmium] which affects the expression of ZC3H14 mRNA (PMID 28111341)
- [Cadmium Chloride results in increased abundance of Cadmium] which results in decreased expression of ZC3H15 mRNA (PMID 37236586)
- [Cadmium Chloride results in increased abundance of Cadmium] which results in decreased expression of ZC3H18 mRNA (PMID 28111341)
- [Cadmium Chloride results in increased abundance of Cadmium] which results in decreased expression of ZC3H6 mRNA (PMID 37236586)
- [Cadmium Chloride results in increased abundance of Cadmium] which results in increased expression of ZC3H6 mRNA (PMID 37325564)
- [Cadmium Chloride results in increased abundance of Cadmium] which results in increased expression of ZC3H7B mRNA (PMID 37236586)
- [Cadmium Chloride results in increased abundance of Cadmium] which results in decreased expression of ZCCHC10 mRNA (PMID 37236586)
- [Cadmium Chloride results in increased abundance of Cadmium] which results in decreased expression of ZCCHC2 mRNA (PMID 37236586)
- [Cadmium Chloride results in increased abundance of Cadmium] which results in increased expression of ZCCHC2 mRNA (PMID 28111341)
- [Cadmium Chloride results in increased abundance of Cadmium] which results in decreased expression of ZDBF2 mRNA (PMID 37325564)
- [Cadmium Chloride results in increased abundance of Cadmium] which results in decreased expression of ZDHHC13 mRNA (PMID 37236586)
- [Cadmium Chloride results in increased abundance of Cadmium] which results in increased expression of ZDHHC17 mRNA (PMID 37236586)
- [Cadmium Chloride results in increased abundance of Cadmium] which results in decreased expression of ZDHHC20 mRNA (PMID 37236586)
- [Cadmium Chloride results in increased abundance of Cadmium] which results in increased expression of ZDHHC3 mRNA (PMID 37325564)
- [Cadmium Chloride results in increased abundance of Cadmium] which results in decreased expression of ZFAND6 mRNA (PMID 37236586)
- [Cadmium Chloride results in increased abundance of Cadmium] which results in increased expression of ZFHX2 mRNA (PMID 28111341)
- [Cadmium Chloride results in increased abundance of Cadmium] which results in decreased expression of ZFHX4 mRNA (PMID 37236586)
- [Cadmium Chloride results in increased abundance of Cadmium] which results in increased expression of ZFP1006 mRNA (PMID 37236586)
- [Cadmium Chloride results in increased abundance of Cadmium] which results in increased expression of ZFP101 mRNA (PMID 37236586)
- [Cadmium Chloride results in increased abundance of Cadmium] which results in decreased expression of ZFP106 mRNA (PMID 37236586)
- [Cadmium Chloride results in increased abundance of Cadmium] which results in decreased expression of ZFP110 mRNA (PMID 37236586)
- [Cadmium Chloride results in increased abundance of Cadmium] which results in decreased expression of ZFP113 mRNA (PMID 37236586)
- [Cadmium Chloride results in increased abundance of Cadmium] which results in increased expression of ZFP119A mRNA (PMID 37236586)
- [Cadmium Chloride results in increased abundance of Cadmium] which affects the expression of ZFP12 mRNA (PMID 28111341)
- [Cadmium Chloride results in increased abundance of Cadmium] which results in decreased expression of ZFP131 mRNA (PMID 37236586)
- [Cadmium Chloride results in increased abundance of Cadmium] which results in increased expression of ZFP157 mRNA (PMID 37236586)
- [Cadmium Chloride results in increased abundance of Cadmium] which results in decreased expression of ZFP160 mRNA (PMID 37236586)
- [Cadmium Chloride results in increased abundance of Cadmium] which results in increased expression of ZFP175 mRNA (PMID 37236586)
- [Cadmium Chloride results in increased abundance of Cadmium] which results in decreased expression of ZFP2 mRNA (PMID 37236586)
- [Cadmium Chloride results in increased abundance of Cadmium] which results in decreased expression of ZFP219 mRNA (PMID 37325564)
- [Cadmium Chloride results in increased abundance of Cadmium] which results in increased expression of ZFP235 mRNA (PMID 37236586)
- [Cadmium Chloride results in increased abundance of Cadmium] which results in decreased expression of ZFP260 mRNA (PMID 37236586)
- [Cadmium Chloride results in increased abundance of Cadmium] which results in increased expression of ZFP27 mRNA (PMID 37236586)
- [Cadmium Chloride results in increased abundance of Cadmium] which results in decreased expression of ZFP275 mRNA (PMID 37236586)
- [Cadmium Chloride results in increased abundance of Cadmium] which results in decreased expression of ZFP280B mRNA (PMID 37236586)
- [Cadmium Chloride results in increased abundance of Cadmium] which results in decreased expression of ZFP280C mRNA (PMID 37236586)
- [Cadmium Chloride results in increased abundance of Cadmium] which results in increased expression of ZFP281 mRNA (PMID 37236586)
- [Cadmium Chloride results in increased abundance of Cadmium] which results in decreased expression of ZFP287 mRNA (PMID 37236586)
- [Cadmium Chloride results in increased abundance of Cadmium] which results in decreased expression of ZFP292 mRNA (PMID 37236586)
- [Cadmium Chloride results in increased abundance of Cadmium] which results in decreased expression of ZFP317 mRNA (PMID 37236586)
- [Cadmium Chloride results in increased abundance of Cadmium] which affects the expression of ZFP330 mRNA (PMID 37236586)
- [Cadmium Chloride results in increased abundance of Cadmium] which results in increased expression of ZFP354A mRNA (PMID 37236586)
- [Cadmium Chloride results in increased abundance of Cadmium] which results in decreased expression of ZFP36L1 mRNA (PMID 37236586)
- [Cadmium Chloride results in increased abundance of Cadmium] which results in decreased expression of ZFP36L2 mRNA (PMID 37236586)
- [Cadmium Chloride results in increased abundance of Cadmium] which results in decreased expression of ZFP36L3 mRNA (PMID 37325564)
- [Cadmium Chloride results in increased abundance of Cadmium] which results in decreased expression of ZFP384 mRNA (PMID 28111341)
- [Cadmium Chloride results in increased abundance of Cadmium] which results in increased expression of ZFP395 mRNA (PMID 37236586)
- [Cadmium Chloride results in increased abundance of Cadmium] which results in decreased expression of ZFP407 mRNA (PMID 37236586)
- [Cadmium Chloride results in increased abundance of Cadmium] which results in decreased expression of ZFP41 mRNA (PMID 28111341)
- [Cadmium Chloride results in increased abundance of Cadmium] which results in increased expression of ZFP426 mRNA (PMID 37236586)
- [Cadmium Chloride results in increased abundance of Cadmium] which results in increased expression of ZFP451 mRNA (PMID 28111341)
- [Cadmium Chloride results in increased abundance of Cadmium] which results in increased expression of ZFP467 mRNA (PMID 37236586)
- [Cadmium Chloride results in increased abundance of Cadmium] which results in decreased expression of ZFP51 mRNA (PMID 37236586)
- [Cadmium Chloride results in increased abundance of Cadmium] which results in decreased expression of ZFP513 mRNA (PMID 28111341)
- [Cadmium Chloride results in increased abundance of Cadmium] which results in decreased expression of ZFP518B mRNA (PMID 37236586)
- [Cadmium Chloride results in increased abundance of Cadmium] which results in increased expression of ZFP526 mRNA (PMID 37236586)
- [Cadmium Chloride results in increased abundance of Cadmium] which results in decreased expression of ZFP551 mRNA (PMID 37236586)
- [Cadmium Chloride results in increased abundance of Cadmium] which results in decreased expression of ZFP553 mRNA (PMID 37236586)
- [Cadmium Chloride results in increased abundance of Cadmium] which results in decreased expression of ZFP592 mRNA (PMID 37236586)
